EC 2.1.1.154: isoliquiritigenin 2'-O-methyltransferase (BRENDA)
Synonyms: chalcone OMT, CHMT, isoliquiritigenin 2'-O-methyltransferasechalcone, OMT
MetaCyc pathways: isoflavonoid biosynthesis I

Protein in Medicago sativa: studied in [Ichimura 1997, Maxwell 1992]; cv. Apollo [Maxwell 1993]; P93324 [Xiong 2017]
Reaction and mechanism in Medicago sativa: S-adenosyl-L-methionine + isoliquiritigenin = S-adenosyl-L-homocysteine + 2'-O-methylisoliquiritigenin (sequential Bi Bi mechanism) [Maxwell 1992]
Natural substrates and products in Medicago sativa: S-adenosyl-L-methionine + isoliquiritigenin -> S-adenosyl-L-homocysteine + 2'-O-methylisoliquiritigenin (the product of the reaction, 2'-O-methylisoliquiritigenin, is the most potent inducer of nodulation genes of Rhizobium meliloti, the symbiont of Medicago sativa which forms nitrogen-fixing nodules) [Ichimura 1997]; the enzyme specifically involved in the biosynthesis of an inducer of Rhizobium meliloti nodulation genes [Maxwell 1993]
Substrates and products in Medicago sativa: S-adenosyl-L-methionine + isoliquiritigenin -> S-adenosyl-L-homocysteine + 2'-O-methylisoliquiritigenin [Ichimura 1997, Maxwell 1992]; no activity towards naringenin chalcone, caffeic acid or daidzein [Maxwell 1992]; S-adenosyl-L-methionine + 2',4'-dihydroxy-4-methoxychalcone -> S-adenosyl-L-homocysteine + 4'-hydroxy-2',4-dimethoxychalcone (77% of the activity with isoliquiritigenin) [Maxwell 1992]; S-adenosyl-L-methionine + 4',7-dihydroxyflavanone -> S-adenosyl-L-homocysteine + ? (32% of the activity with isoliquiritigenin) [Maxwell 1992]
Inhibitors (-) in Medicago sativa: 4,4'-dihydroxy-2'-methoxychalcone (noncompetitive) [Maxwell 1992]; Co2+ (1 mM, 22% inhibition) [Maxwell 1992]; Cu2+ (1 mM, 12% inhibition) [Maxwell 1992]; Fe2+ (1 mM, 44% inhibition) [Maxwell 1992]; S-adenosyl-L-homocysteine (competitive with respect to S-adenosyl-L-methionine) [Maxwell 1992]; Zn2+ (1 mM, 45% inhibition) [Maxwell 1992]
Ki in Medicago sativa: 0.0022 mM for S-adenosyl-L-homocysteine [Maxwell 1992]; 0.0652 mM for 4,4'-dihydroxy-2'-methoxychalcone [Maxwell 1992]
KM in Medicago sativa: 2.2 mM for isoliquiritigenin [Maxwell 1992]; 17.7 mM for S-adenosyl-L-methionine [Maxwell 1992]
Specific activity in Medicago sativa: 0.13 µmol/min/mg [Maxwell 1992]
Expression in Medicago sativa: up-regulated (isoflavone reductase, isoliquiritigenin 2'-O-methyltransferase, chalcone reductase, and chalcone isomerase are upregulated by salt stress under 100 mM in the seedling root) [Xiong 2017]
Localisation in Medicago sativa: soluble (98% of the activity is in the soluble fraction) [Maxwell 1992]
Source tissue in Medicago sativa: cell culture (rapid and transient increase in extractable activities after treatment with yeast extract) [Ichimura 1997]; root (of seedlings) [Ichimura 1997]; seedling (root, not in shoot) [Ichimura 1997]; cell culture [Maxwell 1992, Maxwell 1993]; root (enzyme activity increases during early stages of seedling development and is predomonantly located in the root) [Maxwell 1992]; seedling (enzyme activity increases during early stages of seedling development and is predomonantly located in the root) [Maxwell 1992]; root (regardless of plant age) [Maxwell 1993]; root nodule (regardless of plant age, expression to low extent) [Maxwell 1993]; root (of seedling) [Xiong 2017]; shoot [Xiong 2017]
Subunits in Medicago sativa: monomer (1 * 43000, SDS-PAGE) [Maxwell 1992]
Molecular weight in Medicago sativa: 43000 Da (1 * 43000, SDS-PAGE) [Maxwell 1992]; 57000 Da (gel filtration) [Maxwell 1992]
pH optimum in Medicago sativa: 9 [Maxwell 1992]
pI in Medicago sativa: 4.9 (chromatofocusing) [Maxwell 1992]
Thermal stability in Medicago sativa: 4 °C (half-life: 3-4 days) [Maxwell 1992]
Stability in Medicago sativa: stabilized in presence of 5 mM EDTA [Maxwell 1992]
Storage in Medicago sativa: -80°C, 12% loss of activity after 1.5 months [Maxwell 1992]; 4°C, half-life: 3-4 days [Maxwell 1992]
Cloning in Medicago sativa: expression in Escherichia coli [Ichimura 1997]
Names used in Medicago sativa: CHMT [Ichimura 1997, Maxwell 1992]; chalcone OMT [Maxwell 1992]; isoliquiritigenin 2'-O-methyltransferasechalcone [Maxwell 1993]; OMT [Maxwell 1993]

Protein in Medicago truncatula: studied in [Wu 2024]
Natural substrates and products in Medicago truncatula: S-adenosyl-L-methionine + isoliquiritigenin -> S-adenosyl-L-homocysteine + 2'-O-methylisoliquiritigenin [Wu 2024]
Substrates and products in Medicago truncatula: isozymes chalcone-OMT 1 (ChOMT1) and ChOMT3, but not OMT2, 4, and 5 in Medicago truncatula are able to produce 4,4'-dihydroxy-2'-methoxychalcone (DHMC) [Wu 2024]
Cofactors in Medicago truncatula: S-adenosyl-L-methionine [Wu 2024]
KM in Medicago truncatula: 0.0715 mM for isoliquiritigenin (pH 7.5, 25°C, recombinant isozyme OMT1) [Wu 2024]; 0.0809 mM for isoliquiritigenin (pH 7.5, 25°C, recombinant isozyme OMT1) [Wu 2024]
kcat in Medicago truncatula: 0.12 s-1 for isoliquiritigenin (pH 7.5, 25°C, recombinant isozyme OMT1) [Wu 2024]; 0.15 s-1 for isoliquiritigenin (pH 7.5, 25°C, recombinant isozyme OMT1) [Wu 2024]
Function in Medicago truncatula: malfunction (loss of ChOMT1 greatly reduces root DHMC levels) [Wu 2024]; methylation of isoliquiritigenin by MsChOMT involves the catalytic residues His278, Glu306 and Glu337. Three key substrate binding residues, Met189, Met329 and Thr332, which ensure the A-ring 2'-hydroxy is firmly positioned for deprotonation and methylation, are conserved [Wu 2024]; physiological function (2'-O-methylisoliquiritigenin strongly induces the nod gene in Medicago truncatula. ChOMT1 is important for nod gene activation in the rhizosphere, and ChOMT1 and 3 promote nodulation) [Wu 2024]
Source tissue in Medicago truncatula: root hair (ChOMT1 is specifically expressed in infected root hairs) [Wu 2024]; root hair [Wu 2024]; seedling [Wu 2024]
Variants in Medicago truncatula: identification of the homozygous mutant lines NF10582 (chomt1-1, insertion at position 395), NF12032 (chomt1-2, insertion at position 95 bp), and NF16030 (chomt1-3, insertion at position 43 bp). Mutant roots have reduced nod gene-inducing flavonoids in their rhizospheres [Wu 2024]; no mutants with insertions in ChOMT3 are found [Wu 2024]
pH optimum in Medicago truncatula: 7.5 (assay at) [Wu 2024]
Temperature optimum in Medicago truncatula: 25 °C (assay at) [Wu 2024]
Cloning in Medicago truncatula: gene MtOMT1, quantitative real-time PCR enzyme epression analysis, recombinant expression of His-tagged enzyme in Escherichia coli, recombinant expression in nodulated Medicago truncatula roots using Agrobacterium rhizogenes hairy root transformation [Wu 2024]; gene MtOMT3, quantitative real-time PCR enzyme epression analysis, recombinant expression of His-tagged enzyme in Escherichia coli, recombinant expression in nodulated Medicago truncatula roots using Agrobacterium rhizogenes hairy root transformation [Wu 2024]
Purification in Medicago truncatula: recombinant His-tagged enzyme from Escherichia coli by nickel affinity chromatography [Wu 2024]
Names used in Medicago truncatula: chalcone-O-methyltransferase [Wu 2024]; chalcone-O-methyltransferase 1 [Wu 2024]; chalcone-O-methyltransferase 3 [Wu 2024]; ChOMT1 [Wu 2024]; ChOMT3 [Wu 2024]; MtOMT1 [Wu 2024]; MtOMT3 [Wu 2024]

Protein in Medicago truncatula R108: studied in [Wu 2024]
Natural substrates and products in Medicago truncatula R108: S-adenosyl-L-methionine + isoliquiritigenin -> S-adenosyl-L-homocysteine + 2'-O-methylisoliquiritigenin [Wu 2024]
Substrates and products in Medicago truncatula R108: isozymes chalcone-OMT 1 (ChOMT1) and ChOMT3, but not OMT2, 4, and 5 in Medicago truncatula are able to produce 4,4'-dihydroxy-2'-methoxychalcone (DHMC) [Wu 2024]

Protein in no activity in Glycyrrhiza echinata: studied in [Ichimura 1997]

References:
[Ichimura 1997] Ichimura, M.; Furuno, T.; Takahashi, T.; Dixon, R.A.; Ayabe, S. Enzymic O-methylation of isoliquiritigenin and licodione in alfalfa and licorice cultures (1997), Phytochemistry, 44, 991-995.
[Maxwell 1992] Maxwell, C.A.; Edwards, R.; Dixon, R.A. Identification, purification, and characterization of S-adenosyl-L-methionine: isoliquiritigenin 2'-O-methyltransferase from alfalfa (Medicago sativa L.) (1992), Arch. Biochem. Biophys., 293, 158-166.
[Maxwell 1993] Maxwell, C.A.; Harrison, M.J.; Dixon, R.A. Molecular characterization and expression of alfalfa isoliquiritigenin 2'-O-methyltransferase, an enzyme specifically involved in the biosynthesis of an inducer of Rhizobium meliloti nodulation genes (1993), Plant J., 4, 971-981.
[Xiong 2017] Xiong, J.; Sun, Y.; Yang, Q.; Tian, H.; Zhang, H.; Liu, Y.; Chen, M. Proteomic analysis of early salt stress responsive proteins in alfalfa roots and shoots (2017), Proteome Sci., 15, 19 .
[Wu 2024] Wu, W.; Zhuang, Y.; Chen, D.; Ruan, Y.; Li, F.; Jackson, K.; Liu, C.W.; East, A.; Wen, J.; Tatsis, E.; Poole, P.S.; Xu, P.; Murray, J.D. Methylated chalcones are required for rhizobial nod gene induction in the Medicago truncatula rhizosphere (2024), New Phytol., 242, 2195-2206.